Regulated operon: murC
Organism: Bacillus subtilis 168
Source: DBTBS 4.1

Genes
Genes Synonyms Direction Genome position Function COG ID
murC ytxF - 3048177..3049475 COG0773M

Operon evidence: Genome analysis
Reference: Varon D, et al. (1996)
Comments: Readthrough may occur at this terminator

Promoters

No Data

Terminator

Terminator sequence Absolute position Position from stop codon Free energy [kcal/mol] Downstream of
AAAAAGCAGTGATCTCACTGCTTTTTATTTATCTGA
     >>>>>>    <<<<<<
3048155..3048170
7..22
-9.6
murC
